MNXR198836: D-Glucose exchange

Reaction: D-glucose [side 1] = D-glucose [side 2]
Mass and charge balanced. Transport between compartments.
Compounds:
- D-glucose (MNXM1364061; chebi:4167), C6H12O6, charge 0, SMILES OC[C@H]1OC(O)[C@H](O)[C@@H](O)[C@@H]1O

The same reaction in each source database:
- BiGG EX_glc__D_e (D-Glucose exchange): D-Glucose [model boundary] = D-Glucose [extracellular]
- BiGG GLCMter (Glucose transport via membrane vesicle): D-Glucose [extracellular] = D-Glucose [endoplasmic reticulum]
- BiGG GLCt1 (Glucose transport uniport): D-Glucose [cytosol] = D-Glucose [extracellular]
- BiGG GLCt_x (Glucose transport via diffusion (vacuole [peroxisome] to cytosol)): D-Glucose [cytosol] = D-Glucose [peroxisome]
- BiGG GLCter (Glucose transport, endoplasmic reticulum): D-Glucose [endoplasmic reticulum] = D-Glucose [cytosol]
- BiGG GLCtex (Glucose transport via diffusion (extracellular to periplasm)): D-Glucose [periplasm] = D-Glucose [extracellular]
- BiGG GLCtg (Glucose transport, Golgi apparatus): D-Glucose [Golgi] = D-Glucose [cytosol]
- BiGG GLCtly (Glucose efflux from lysosome): D-Glucose [cytosol] = D-Glucose [lysosome]
- BiGG GLCtv (Glucose transport vacuolar): D-Glucose [vacuole] = D-Glucose [cytosol]
- MetaCyc TRANS-RXN0-574: D-glucopyranose [outside] => D-glucopyranose [inside]
- Rhea 60376: D-glucose(out) = D-glucose(in)
- SABIO-RK 7002: D-Glucose [inside] <=> D-Glucose [outside]
- ModelSEED rxn08617 (glucose transport via diffusion (extracellular to periplasm); D-glucoseMaltotriose transport via diffusion irreversible; EX_glc_e; GLCtex; Galactose transporter; glucose transport; glucose transport (uniport); glucose transport via diffusion; transport of beta-d-glucose (passive)): D-Glucose [inside] = D-Glucose [outside]
- ModelSEED rxn09679 (Galactose transporter; D-glucoseMaltotriose transport via diffusion irreversible; EX_glc_e; GAL2_1; glucose transport; glucose transport (uniport); glucose transport via diffusion; transport of beta-d-glucose (passive)): D-Glucose [outside] = D-Glucose [inside]
- ModelSEED rxn09875 (glucose transport, vacuolar; D-glucoseMaltotriose transport via diffusion irreversible; EX_glc_e; GLCtv; Galactose transporter; glucose transport; glucose transport (uniport); glucose transport via diffusion; transport of beta-d-glucose (passive)): D-Glucose [inside] = D-Glucose [outside]
- VMH GLCGLUT2: D-glucose [cytosol] => D-glucose [extracellular]
- VMH GLCMter: D-glucose [endoplasmic reticulum] => D-glucose [extracellular]
- VMH GLC_Dtex: D-glucose [extracellular] => D-glucose [periplasm]
- VMH GLCt1r: D-glucose [extracellular] => D-glucose [cytosol]
- VMH GLCter: D-glucose [cytosol] => D-glucose [endoplasmic reticulum]
- VMH GLCtg: D-glucose [cytosol] => D-glucose [Golgi]
- VMH GLCtly: D-glucose [lysosome] => D-glucose [cytosol]
